Regulator: E2F1 (E2F transcription factor 1) (part 3 of 3)
Species: Homo sapiens
Database: CollecTRI2
Regulator class: DNA-binding transcription factor
Content: signed links from curated resources and from text mining of abstracts (ExTRI2); counts in brackets are statements of an increase or a decrease

Repressed targets, continued:
- MCL1 (MCL1 apoptosis regulator, BCL2 family member): ExTRI2, TRRUST, TFactS, NTNU Curated, Pavlidis2021 (2 up, 20 down); PMID 11705881, 11896585, 11857079, 109073, 12533675, 25449786, 20164679, 27356624 and 1 more
- NEAT1 (nuclear paraspeckle assembly transcript 1): ExTRI2; PMID 31281488
- MIR532 (microRNA 532): ExTRI2; PMID 35440106
- FSHR (follicle stimulating hormone receptor): ExTRI2, TRRUST, GEREDB, NTNU Curated; PMID 11883315
- WNT11 (Wnt family member 11): ExTRI2; PMID 31834445
- MICB (MHC class I polypeptide-related sequence B): ExTRI2 (0 up, 2 down); PMID 30256916
- MIRLET7C (microRNA let-7c): ExTRI2; PMID 24751144
- SPRY2 (sprouty RTK signaling antagonist 2): ExTRI2; PMID 33177827
- MRC1 (mannose receptor C-type 1): ExTRI2; PMID 30798576
- CCL3 (C-C motif chemokine ligand 3): ExTRI2, TRRUST, CytReg (2 up, 1 down); PMID 17707233
- LDLR (low density lipoprotein receptor): ExTRI2 (0 up, 3 down); PMID 28515357, 31748600
- YY1 (YY1 transcription factor): ExTRI2, TFactS, NTNU Curated (0 up, 3 down); PMID 16918502
- CDH1 (cadherin 1): ExTRI2 (0 up, 3 down); PMID 20026813, 28344092, 29039472
- DNMT3A (DNA methyltransferase 3 alpha): ExTRI2, NTNU Curated (1 up, 5 down); PMID 22733537, 34473867, 34215536, 31661141
- TPTE2 (transmembrane phosphoinositide 3-phosphatase and tensin homolog 2): ExTRI2 (0 up, 2 down); PMID 26230935
- PARP1 (poly(ADP-ribose) polymerase 1): ExTRI2 (0 up, 2 down); PMID 28842672, 26396186, 29306194
- MIR34A (microRNA 34a): ExTRI2; PMID 34103964
- TERT (telomerase reverse transcriptase): ExTRI2, TRRUST, TFactS, GEREDB, NTNU Curated, DoRothEA_A (9 up, 16 down); PMID 21411498, 22207128, 11433024, 12368233, 18818403, 19358274, 16264179, 36820913 and 4 more
- WNT5A (Wnt family member 5A): ExTRI2 (0 up, 3 down); PMID 33078208
- PGF (placental growth factor): ExTRI2 (0 up, 3 down); PMID 25341896
- E2F2 (E2F transcription factor 2): ExTRI2 (1 up, 1 down); PMID 25742740, 29617434
- KRT10 (keratin 10): ExTRI2, GEREDB (0 up, 2 down); PMID 10871839
- UCP1 (uncoupling protein 1): ExTRI2 (0 up, 2 down); PMID 34819874
- OGT (O-linked N-acetylglucosamine (GlcNAc) transferase): ExTRI2 (0 up, 6 down); PMID 26527687, 31152247
- KRT14 (keratin 14): ExTRI2; PMID 28199407
- MNDA (myeloid cell nuclear differentiation antigen): ExTRI2 (0 up, 3 down); PMID 18424712
- BIN1 (bridging integrator 1): ExTRI2, TFactS, NTNU Curated, DoRothEA_A (7 up, 5 down); PMID 19629135, 18348166
- TLR3 (toll like receptor 3): ExTRI2, TRRUST, SIGNOR, NTNU Curated (0 up, 9 down); PMID 22310660
- MIR449B (microRNA 449b): ExTRI2; PMID 19833767
- SIRT6 (sirtuin 6): ExTRI2 (0 up, 9 down); PMID 25816777, 37734463
- HSD11B2 (hydroxysteroid 11-beta dehydrogenase 2): ExTRI2; PMID 28302719
- AR (androgen receptor): ExTRI2, HTRI, TRRUST, TFactS, GEREDB, NTNU Curated, DoRothEA_A (3 up, 17 down); PMID 17178887, 21099103, 22508987, 21099110, 21966451
- VEGFA (vascular endothelial growth factor A): ExTRI2, TRRUST, GEREDB, NTNU Curated, DoRothEA_A (4 up, 20 down); PMID 20639906, 16835303, 25341896, 27490344, 36728660, 20516113, 30639360, 21573702
- TOP2B (DNA topoisomerase II beta): ExTRI2 (0 up, 2 down); PMID 30216786
- CD83 (CD83 molecule): ExTRI2; PMID 27704360
- ENG (endoglin): ExTRI2; PMID 26145228
- MDM2 (MDM2 proto-oncogene): ExTRI2, TRRUST, TFactS, NTNU Curated, DoRothEA_A (6 up, 25 down); PMID 20837136, 10914734, 24870800, 12902982, 35201567, 11393276, 11115495, 32767629
- WNT4 (Wnt family member 4): ExTRI2, NTNU Curated; PMID 15964998, 33441379
- MIR30B (microRNA 30b): ExTRI2; PMID 25301066
- SOX2 (SRY-box transcription factor 2): ExTRI2; PMID 33456565
- CDH2 (cadherin 2): ExTRI2 (1 up, 1 down); PMID 19490362, 28344092
- SRF (serum response factor): ExTRI2, GEREDB (0 up, 2 down); PMID 8903355
- RARA (retinoic acid receptor alpha): ExTRI2; PMID 24608861
- COL10A1 (collagen type X alpha 1 chain): GEREDB; PMID 12724423
- E2F4 (E2F transcription factor 4): ExTRI2 (1 up, 1 down); PMID 9780003, 9199321
- TGM1 (transglutaminase 1): GEREDB, NTNU Curated (0 up, 2 down); PMID 10871839, 21248772
- SERPINE1 (serpin family E member 1): ExTRI2, TRRUST, TFactS, NTNU Curated, DoRothEA_A (3 up, 12 down); PMID 11402043, 11559366, 17230448, 10688648
- VHL (von Hippel-Lindau tumor suppressor): ExTRI2; PMID 24112038
- KCNH1 (potassium voltage-gated channel subfamily H member 1): ExTRI2, NTNU Curated (5 up, 2 down); PMID 21655246, 26743871
- FMN2 (formin 2): ExTRI2, TRRUST, NTNU Curated (0 up, 2 down); PMID 23839046
- SIX1 (SIX homeobox 1): ExTRI2; PMID 33495833
- KDM5A (lysine demethylase 5A): ExTRI2; PMID 34109988
- BMPR2 (bone morphogenetic protein receptor type 2): ExTRI2 (0 up, 3 down); PMID 36569483
- ICAM1 (intercellular adhesion molecule 1): ExTRI2 (0 up, 2 down); PMID 24742333
- TNF (tumor necrosis factor): ExTRI2, TRRUST, CytReg (2 up, 1 down); PMID 17707233
- PLAU (plasminogen activator, urokinase): ExTRI2, NTNU Curated (2 up, 1 down); PMID 10688648
- MIR449A (microRNA 449a): ExTRI2 (2 up, 2 down); PMID 19833767, 32376557, 24810364
- ID4 (inhibitor of DNA binding 4): ExTRI2, GEREDB, NTNU Curated (1 up, 1 down); PMID 19783986, 21293053
- MIR223 (microRNA 223): ExTRI2, NTNU Curated (0 up, 3 down); PMID 20029046, 25181337, 24727437, 31862778
- MYOD1 (myogenic differentiation 1): ExTRI2, GEREDB, NTNU Curated (0 up, 5 down); PMID 8872611
- MIR1205 (microRNA 1205): ExTRI2; PMID 31801947
- PRB3 (proline rich protein BstNI subfamily 3): ExTRI2; PMID 9281303
- TAPBP (TAP binding protein): ExTRI2, TFactS, NTNU Curated (0 up, 3 down); PMID 20663889
- ZNF350 (zinc finger protein 350): ExTRI2, TRRUST, TFactS, DoRothEA_A (0 up, 4 down); PMID 22768064, 20713352
- MIR99A (microRNA 99a): ExTRI2; PMID 24810364
- CTNNB1 (catenin beta 1): ExTRI2, NTNU Curated (2 up, 8 down); PMID 14706452, 18794899, 21532622, 31866820, 26122663, 32326181
- ITGA10 (integrin subunit alpha 10): ExTRI2, NTNU Curated (1 up, 1 down); PMID 24287699
- DDIT3 (DNA damage inducible transcript 3): ExTRI2, TRRUST, NTNU Curated (0 up, 2 down); PMID 20971808
- SP3 (Sp3 transcription factor): ExTRI2, TFactS, NTNU Curated, DoRothEA_A (1 up, 2 down); PMID 18342022, 29901191
- APLF (aprataxin and PNKP like factor): ExTRI2 (0 up, 2 down); PMID 31287003
- PTPRK (protein tyrosine phosphatase receptor type K): ExTRI2; PMID 36551956
- CDCA4 (cell division cycle associated 4): ExTRI2, HTRI, TFactS, GEREDB, DoRothEA_A (2 up, 1 down); PMID 16984923
- WWOX (WW domain containing oxidoreductase): ExTRI2, TRRUST, DoRothEA_A (1 up, 2 down); PMID 15044096, 15798093
- BCL2L1 (BCL2 like 1): ExTRI2; PMID 10570427, 18806759
- CKM (creatine kinase, M-type): ExTRI2, GEREDB (0 up, 2 down); PMID 8995365
- CEBPD (CCAAT enhancer binding protein delta): ExTRI2; PMID 26358750
- MYLK (myosin light chain kinase): ExTRI2; PMID 31124185
- IRF3 (interferon regulatory factor 3): ExTRI2, TRRUST, TFactS, GEREDB, NTNU Curated, Pavlidis2021, DoRothEA_A (0 up, 20 down); PMID 21225257, 22464952, 19826915, 24535579, 28566697
- SOD2 (superoxide dismutase 2): ExTRI2 (0 up, 2 down); PMID 36337239, 25344604, 12049738
- TXNIP (thioredoxin interacting protein): ExTRI2 (1 up, 2 down); PMID 25341426, 35440106
- MIR34C (microRNA 34c): ExTRI2 (0 up, 2 down); PMID 36316351, 32089626
- ACAN (aggrecan): ExTRI2, GEREDB, NTNU Curated (0 up, 3 down); PMID 12724423
- LSR (lipolysis stimulated lipoprotein receptor): ExTRI2; PMID 33220403
- PTGDR (prostaglandin D2 receptor): ExTRI2 (1 up, 1 down); PMID 32863950, 9199321
- ERCC5 (ERCC excision repair 5, endonuclease): ExTRI2, TRRUST, NTNU Curated (1 up, 1 down); PMID 17893230, 20233728
- IFNG (interferon gamma): ExTRI2; PMID 15470032
- FOXO3 (forkhead box O3): ExTRI2, GEREDB, NTNU Curated (2 up, 1 down); PMID 17482685, 25344604
- KCNG3 (potassium voltage-gated channel modifier subfamily G member 3): ExTRI2 (2 up, 1 down); PMID 27029528
- CAT (catalase): ExTRI2; PMID 25344604
- PITX1 (paired like homeodomain 1): ExTRI2 (2 up, 1 down); PMID 27802335, 27880827, 23310948
- PNRC2 (proline rich nuclear receptor coactivator 2): ExTRI2, TRRUST, TFactS, NTNU Curated, DoRothEA_A (0 up, 7 down); PMID 16181749
- DGKQ (diacylglycerol kinase theta): ExTRI2; PMID 30229432
- BSG (basigin (Ok blood group)): ExTRI2; PMID 26891801, 29050152
- MIR122 (microRNA 122): ExTRI2 (0 up, 2 down); PMID 33177827, 24038073
- HINFP (histone H4 transcription factor): ExTRI2, GEREDB, NTNU Curated (0 up, 3 down); PMID 17826007
- PPARA (peroxisome proliferator activated receptor alpha): ExTRI2; PMID 27835866, 32863950
- CD86 (CD86 molecule): ExTRI2; PMID 27704360
- OGA (O-GlcNAcase): ExTRI2 (0 up, 6 down); PMID 26527687, 31152247
- RASSF1 (Ras association domain family member 1): ExTRI2, NTNU Curated (1 up, 2 down); PMID 20877461, 23251702
- ARG1 (arginase 1): ExTRI2; PMID 30798576
- MXD3 (MAX dimerization protein 3): ExTRI2, TFactS, Pavlidis2021 (1 up, 1 down); PMID 12444919
- ERICD (E2F1-regulated inhibitor of cell death): ExTRI2, TRRUST, NTNU Curated (4 up, 1 down); PMID 24168400, 32749762

Targets with no sign in the literature, given a positive sign by the database's default rules (307):
- MCM9: DoRothEA_A
- BMP2: ExTRI2; PMID 24912499
- ANAPC1: ExTRI2; PMID 23521829
- BFSP1 (beaded filament structural protein 1): ExTRI2; PMID 11146559
- GRAP: HTRI; PMID 12629508
- PAQR6 (progestin and adipoQ receptor family member 6): ExTRI2; PMID 21988462
- IFIT3 (interferon induced protein with tetratricopeptide repeats 3): ExTRI2; PMID 34418997
- IRF4: DoRothEA_A
- DDIT4: DoRothEA_A
- ARID3A: ExTRI2; PMID 32749762
- MIR802: ExTRI2; PMID 35633990
- KIF24: DoRothEA_A
- PPP2R2D: DoRothEA_A
- CSRNP3: DoRothEA_A
- CUX1: TRRUST, DoRothEA_A; PMID 18347061
- FOXA2: DoRothEA_A
- VEGFB: ExTRI2; PMID 20603602
- MLH1: ExTRI2; PMID 32193690
- INS: ExTRI2; PMID 21099295
- LYPLAL1: DoRothEA_A
- PLEKHF2 (pleckstrin homology and FYVE domain containing 2): DoRothEA_A
- ZNF667: ExTRI2; PMID 31804468
- PHB1: ExTRI2; PMID 20205716
- ARL10: DoRothEA_A
- PRIM2: DoRothEA_A
- OAZ2: HTRI; PMID 12629508
- MAPK8: TRRUST, DoRothEA_A; PMID 20800677
- PINK1: ExTRI2; PMID 26184432
- POLD3: ExTRI2; PMID 12748276
- CLDN23: DoRothEA_A
- ABL2: ExTRI2; PMID 20639906
- HAT1: DoRothEA_A
- ALG5: HTRI; PMID 12629508
- HMGN2: ExTRI2, NTNU Curated; PMID 24453336
- MPPED2: DoRothEA_A
- CLASP2: DoRothEA_A
- LMO1: DoRothEA_A
- ID2: ExTRI2; PMID 20519942
- ST13: DoRothEA_A
- SAFB: HTRI, DoRothEA_A; PMID 12629508
- RNF2: ExTRI2, TRRUST; PMID 17873902, 31144530
- CREBBP (CREB binding lysine acetyltransferase): TRRUST; PMID 9238849
- CALR: GEREDB; PMID 16472123
- KDM4C: DoRothEA_A
- H2BC11: HTRI; PMID 12629508
- SCN8A: DoRothEA_A
- PDK1 (pyruvate dehydrogenase kinase 1): ExTRI2; PMID 27626669, 35689245
- RAD54L: ExTRI2; PMID 33261027
- BHLHE40: DoRothEA_A
- IL12RB1: DoRothEA_A
- KCNJ16: DoRothEA_A
- OPRL1: ExTRI2; PMID 35383175
- STX11 (syntaxin 11): DoRothEA_A
- NLRP5: DoRothEA_A
- BLVRA: DoRothEA_A
- SETD3: ExTRI2; PMID 30796205
- PFKFB3: ExTRI2; PMID 31627130
- MRAS: DoRothEA_A
- KCNK10: DoRothEA_A
- CKB: ExTRI2; PMID 28723554
- NTNG2: DoRothEA_A
- GNL3: DoRothEA_A
- SEC61G: ExTRI2; PMID 34039955, 36712687
- TRPM2: DoRothEA_A
- ARMC8: DoRothEA_A
- CCND2: ExTRI2; PMID 25408372
- SNAI2: GEREDB; PMID 21062864
- AK3: DoRothEA_A
- ACSL1: DoRothEA_A
- WNT10A: ExTRI2; PMID 30556043
- CDKN3: ExTRI2; PMID 12077144
- FAM184A: DoRothEA_A
- PIK3R5: DoRothEA_A
- IFT80 (intraflagellar transport 80): DoRothEA_A
- GATA3: DoRothEA_A
- EPC1: ExTRI2; PMID 26350215
- DCLRE1C: DoRothEA_A
- MCM3: ExTRI2; PMID 25916094
- GRIK5: DoRothEA_A
- ELOVL2: ExTRI2; PMID 27631473
- LIG4: GEREDB; PMID 7534293
- GSKIP: ExTRI2; PMID 26743080
- POU3F2: ExTRI2; PMID 29990501
- ASF1A: ExTRI2; PMID 17328667
- FAS: ExTRI2; PMID 36595232, 12637937
- SYNE2: DoRothEA_A
- TKT (transketolase): TFactS
- SNORD27 (small nucleolar RNA, C/D box 27): ExTRI2; PMID 25462449
- H2AX: TFactS
- PPT2: HTRI; PMID 12629508
- TAF5L (TATA-box binding protein associated factor 5 like): DoRothEA_A
- GTF2H4: HTRI; PMID 12629508
- ITGA6: ExTRI2; PMID 32806777
- ERCC8: DoRothEA_A
- ACTR2 (actin related protein 2): DoRothEA_A
- UBN1: DoRothEA_A
- MIR15B: ExTRI2; PMID 30796205, 21454377
- VCP (valosin containing protein): DoRothEA_A
- TMBIM1: DoRothEA_A
- BRD2: DoRothEA_A
- POLA2 (DNA polymerase alpha 2, accessory subunit): TFactS, DoRothEA_A
- SUCLG1 (succinate-CoA ligase GDP/ADP-forming subunit alpha): DoRothEA_A
- KMT2E: ExTRI2; PMID 24912499
- ZNF654: DoRothEA_A
- TIMP2: ExTRI2; PMID 35064540
- STAM: DoRothEA_A
- PIWIL1: ExTRI2; PMID 38036929
- CLDN5: DoRothEA_A
- NKX6-1: HTRI; PMID 12629508
- NCAPG: ExTRI2; PMID 37422706
- MAP2K6: DoRothEA_A
- THOC5: DoRothEA_A
- RXRG: DoRothEA_A
- GADD45B: ExTRI2; PMID 15509538, 24912499
- POLR3A: DoRothEA_A
- SLC35G1: DoRothEA_A
- CELF1: DoRothEA_A
- PRDM1: DoRothEA_A
- BIK: ExTRI2; PMID 36595232
- MIR16-1: ExTRI2; PMID 21454377
- EIF3A: DoRothEA_A
- SMARCA5: HTRI, DoRothEA_A; PMID 12629508
- SLC35F3: DoRothEA_A
- MIR16-2: ExTRI2; PMID 21454377
- RECQL4: ExTRI2, GEREDB; PMID 21045146
- PALD1: DoRothEA_A
- MIR520F: ExTRI2; PMID 24879635
- WDR25: DoRothEA_A
- GALC: DoRothEA_A
- ARHGEF17: DoRothEA_A
- GPR158: DoRothEA_A
- KRT75: DoRothEA_A
- TIMELESS (timeless circadian regulator): ExTRI2; PMID 30100061
- CHKA: DoRothEA_A
- CD72: DoRothEA_A
- ZNF292: DoRothEA_A
- LINGO1: DoRothEA_A
- DCC: HTRI, DoRothEA_A; PMID 12629508
- PEG3: DoRothEA_A
- HSPA4: ExTRI2; PMID 30659775
- PCBD2: DoRothEA_A
- MFAP1: HTRI; PMID 12629508
- HBA1: DoRothEA_A
- IFIT2: ExTRI2; PMID 34418997
- BCKDHA: ExTRI2; PMID 16498429
- MNX1: ExTRI2; PMID 30362161
- OCA2: DoRothEA_A
- ELAVL2: ExTRI2; PMID 35118903
- ASCC2 (activating signal cointegrator 1 complex subunit 2): DoRothEA_A
- SCARF1: DoRothEA_A
- COQ2: DoRothEA_A
- PAX2: DoRothEA_A
- QSOX2: ExTRI2; PMID 34350181
- TBC1D16: DoRothEA_A
- CUL5: DoRothEA_A
- TMEM47: DoRothEA_A
- PAX6: ExTRI2; PMID 34428276
- TSNARE1: DoRothEA_A
- ACTA1: ExTRI2; PMID 28489573
- ENPEP: DoRothEA_A
- PDPN: DoRothEA_A; PMID 21310950
- SPOCK1: DoRothEA_A
- CDH20: DoRothEA_A
- MPST: DoRothEA_A
- ANKRD16: DoRothEA_A
- NDC1: DoRothEA_A
- FH: DoRothEA_A
- HERPUD1 (homocysteine inducible ER protein with ubiquitin like domain 1): DoRothEA_A
- CDK7: ExTRI2; PMID 10556317
- HIGD2A: ExTRI2; PMID 30779122
- MXI1: DoRothEA_A
- DYNC1I2: DoRothEA_A
- TOR1B: DoRothEA_A
- DLEU2: ExTRI2; PMID 26397135
- PDXK: DoRothEA_A
- HFE: DoRothEA_A
- SOCS2: DoRothEA_A
- BORA: HTRI; PMID 15033491
- H4C8: HTRI; PMID 12629508
- EPCAM: ExTRI2; PMID 24572141
- COX15: DoRothEA_A
- SNRPE: ExTRI2; PMID 18208561
- RTN4 (reticulon 4): DoRothEA_A
- PIM2: ExTRI2; PMID 23760264
- SEZ6L2: DoRothEA_A
- CASR: DoRothEA_A
- DPF2: DoRothEA_A
- YME1L1 (YME1 like 1 ATPase): DoRothEA_A
- MIR206: ExTRI2; PMID 36231008
- LACTB (lactamase beta): HTRI; PMID 12629508
- POU2AF1: DoRothEA_A
- ASAH1: ExTRI2; PMID 33766731
- PBK (PDZ binding kinase): ExTRI2; PMID 26314905
- DVL3: ExTRI2; PMID 35576835
- SLC14A2: DoRothEA_A
- MAD2L2: ExTRI2; PMID 38017538
- GPR19: NTNU Curated; PMID 22912338
- RB1CC1: TFactS
- MEMO1: DoRothEA_A
- PEAR1 (platelet endothelial aggregation receptor 1): ExTRI2; PMID 35390065
- TSC2: ExTRI2; PMID 9361010
- CAV1: NTNU Curated; PMID 10684646
- ZNF616: DoRothEA_A
- SP110 (SP110 nuclear body protein): DoRothEA_A
- TMEM132A (transmembrane protein 132A): DoRothEA_A
- ABCA1: DoRothEA_A
- MIPEP: DoRothEA_A
- ADH6: DoRothEA_A
- DIRAS2: DoRothEA_A
- CNIH4: DoRothEA_A
- ALB: ExTRI2; PMID 11042693
- KDM6B: ExTRI2; PMID 37574036
- PAK1: ExTRI2; PMID 26555075
- BRIP1: ExTRI2; PMID 23512667
- TMCO5A: DoRothEA_A
- RAB40C: DoRothEA_A
- TRIT1: DoRothEA_A
- RALGDS: DoRothEA_A
- TRERF1: DoRothEA_A
- ZMYM2: DoRothEA_A
- HMGN1: ExTRI2, NTNU Curated; PMID 24453336
- ATP6V0B (ATPase H+ transporting V0 subunit b): ExTRI2; PMID 26356814
- RFC2: DoRothEA_A
- JPH2: DoRothEA_A
- SLC7A11 (solute carrier family 7 member 11): ExTRI2; PMID 35440604
- UBP1: DoRothEA_A
- SSTR1: DoRothEA_A
- CCHCR1: ExTRI2; PMID 38128007
- EYA4: HTRI; PMID 12629508
- TBP (TATA-box binding protein): ExTRI2; PMID 7775419
- WEE1: ExTRI2; PMID 23521829
- GINS3: ExTRI2, TRRUST, DoRothEA_A; PMID 17127213
- NOL9 (nucleolar protein 9): DoRothEA_A; PMID 21310950
- OSR1: DoRothEA_A
- PHB2: ExTRI2; PMID 28511966
- CBS: DoRothEA_A
- TOMM22: ExTRI2; PMID 28511966
- NDUFAB1: DoRothEA_A
- TMOD2: ExTRI2; PMID 31802906
- EYA2: HTRI, DoRothEA_A; PMID 12629508
- CCDC7: DoRothEA_A
- KLF10: DoRothEA_A
- H2AC11: TFactS
- MIR455 (microRNA 455): ExTRI2; PMID 22707615
- MREG: ExTRI2; PMID 35126724
- AMPD3: DoRothEA_A
- MYH10: ExTRI2, TRRUST, DoRothEA_A; PMID 8931991
- ATAD2: ExTRI2, TRRUST, NTNU Curated, DoRothEA_A; PMID 22771493
- MEIS1: HTRI, DoRothEA_A; PMID 12629508
- WRAP73: DoRothEA_A; PMID 21310950
- SLX4: DoRothEA_A
- RAD18 (RAD18 E3 ubiquitin protein ligase): DoRothEA_A
- MT1X (metallothionein 1X): DoRothEA_A
- TXNDC15: DoRothEA_A
- PIDD1: ExTRI2; PMID 31983631
- PLAUR: DoRothEA_A
- GDE1: ExTRI2; PMID 21454377, 25738367
- KCNJ2: DoRothEA_A
- KCNA3: HTRI; PMID 12629508
- DUSP6: ExTRI2; PMID 24912499
- ASPM: ExTRI2; PMID 26310200
- ITGAL: DoRothEA_A
- GBP2: ExTRI2; PMID 34418997
- PDK3: ExTRI2; PMID 27626669, 35689245
- MTUS1: ExTRI2; PMID 25408372
- IQCK: DoRothEA_A
- PLEKHB1: DoRothEA_A
- PIGU: DoRothEA_A
- CYP27B1: HTRI; PMID 12629508
- MAP3K14 (mitogen-activated protein kinase kinase kinase 14): DoRothEA_A
- FOXD3: GEREDB; PMID 21062864
- UBE2D3 (ubiquitin conjugating enzyme E2 D3): ExTRI2; PMID 28511966
- MCMDC2: DoRothEA_A
- RNF128: DoRothEA_A
- CCNL2: ExTRI2; PMID 26660119
- UBA1: ExTRI2; PMID 28511966
- CALM1: TFactS
- CDC7: ExTRI2; PMID 29713760
- ALOX5AP: DoRothEA_A
- IER3: DoRothEA_A
- SLC6A19: DoRothEA_A
- DGKI: HTRI, DoRothEA_A; PMID 12629508
- KCNG4: DoRothEA_A
- RASSF8: DoRothEA_A
- CENPV: ExTRI2; PMID 20376080
- HSPD1: DoRothEA_A
- BDH1 (3-hydroxybutyrate dehydrogenase 1): DoRothEA_A
- HIVEP1: DoRothEA_A
- DLX6: ExTRI2; PMID 32951317
- CTSV: ExTRI2, TRRUST, NTNU Curated, DoRothEA_A; PMID 23542171
- SEPHS1: DoRothEA_A
- BMP4: HTRI, DoRothEA_A; PMID 12629508
- NDUFAF6: DoRothEA_A
- PLOD1: ExTRI2; PMID 34733369
- NEK4 (NIMA related kinase 4): DoRothEA_A
- SNTB2: DoRothEA_A
- USP11: ExTRI2; PMID 34044068
- MIRLET7G: ExTRI2; PMID 22707615
- RBP3: ExTRI2; PMID 11704831
- UXT: HTRI; PMID 12629508
- SLURP1: ExTRI2; PMID 11568180
- PHLDB1: DoRothEA_A
- XPC: ExTRI2, NTNU Curated; PMID 19376752
- CBX5: HTRI, DoRothEA_A; PMID 12629508
- AIF1L: ExTRI2; PMID 31802906
- MMP16: ExTRI2; PMID 24755270
- CDH5: DoRothEA_A
